Relations of Homo sapiens INMT-MINDY4 in Comparative Toxicogenomics Database, through Pathway Commons

INMT-MINDY4 is affected by fulvestrant [PMID 31601247].